Transport, Extracellular in Homo sapiens
Subsystem of Bordbar2011_HumanErythrocyte_MetabolicNetwork (BioModels MODEL1106080000), a genome-scale metabolic model of Homo sapiens. It holds 77 reactions and 44 genes.

1. 3-Methoxytyramine secretion via secretory vesicle (ATP driven)
   3 3-Methoxytyramine [cytoplasm] + 2 ATP [cytoplasm] + 2 H2O [cytoplasm] → 2 ADP [cytoplasm] + 2 H+ [cytoplasm] + 2 Phosphate [cytoplasm] + 3 3-Methoxytyramine [extracellular]

2. 4-Pyridoxal secretion
   4-Pyridoxate [cytoplasm] + ATP [cytoplasm] + H2O [cytoplasm] → ADP [cytoplasm] + H+ [cytoplasm] + Phosphate [cytoplasm] + 4-Pyridoxate [extracellular]

3. 5-Aminolevulinate transport in via proton symport
   5-Amino-4-oxopentanoate [extracellular] + H+ [extracellular] → 5-Amino-4-oxopentanoate [cytoplasm] + H+ [cytoplasm]

4. acetaldehyde reversible transport
   Acetaldehyde [extracellular] ⇌ Acetaldehyde [cytoplasm]

5. N-acetylneuraminate proton symport
   N-Acetylneuraminate [extracellular] + H+ [extracellular] → N-Acetylneuraminate [cytoplasm] + H+ [cytoplasm]

6. acetate reversible transport via proton symport
   Acetate [extracellular] + H+ [extracellular] ⇌ Acetate [cytoplasm] + H+ [cytoplasm]

7. adenine reversible transport, cytosol
   Adenine [extracellular] ⇌ Adenine [cytoplasm]
   Genes: Slc29a2.1-e

8. adenosine facilated transport in cytosol
   Adenosine [extracellular] ⇌ Adenosine [cytoplasm]
   Genes: Slc29a1.1-e

9. Adrenaline (epinephrine) transport, uniport
   Adrenaline [extracellular] ⇌ Adrenaline [cytoplasm]

10. Alanine-Sodium symporter
   L-Alanine [extracellular] + Sodium [extracellular] ⇌ L-Alanine [cytoplasm] + Sodium [cytoplasm]
   Genes: Slc7a3.1 or Slc38a4.1 or Slc38a1.1 or Slc7a1.1 or Slc6a14.1 or Slc38a2.1 or Slc7a2.1

11. L-arginine transport via diffusion
   L-Arginine [extracellular] ⇌ L-Arginine [cytoplasm]

12. L-ascorbate transport via facilitated diffusion
   L-Ascorbate [extracellular] ⇌ L-Ascorbate [cytoplasm]

13. cAMP transport (ATP-dependent)
   ATP [cytoplasm] + cAMP [cytoplasm] + H2O [cytoplasm] → ADP [cytoplasm] + H+ [cytoplasm] + Phosphate [cytoplasm] + cAMP [extracellular]
   Genes: Abcc4.1-e

14. cGMP transport (ATP-dependent)
   3',5'-Cyclic GMP [cytoplasm] + ATP [cytoplasm] + H2O [cytoplasm] → ADP [cytoplasm] + H+ [cytoplasm] + Phosphate [cytoplasm] + 3',5'-Cyclic GMP [extracellular]
   Genes: Abcc4.1-e

15. choline, sodium cotransport
   Choline [extracellular] + Sodium [extracellular] ⇌ Choline [cytoplasm] + Sodium [cytoplasm]
   Genes: Slc5a7.1

16. CO2 transporter via diffusion
   CO2 [extracellular] ⇌ CO2 [cytoplasm]

17. CO transporter via diffusion
   Carbon monoxide [cytoplasm] ⇌ Carbon monoxide [extracellular]

18. L-cysteine transport via diffusion (extracellular to cytosol)
   L-Cysteine [extracellular] ⇌ L-Cysteine [cytoplasm]
   Genes: Slc43a2.1

19. D-lactate transport via proton symport
   H+ [extracellular] + D-Lactate [extracellular] ⇌ H+ [cytoplasm] + D-Lactate [cytoplasm]
   Genes: Slc16a1.1

20. dehydroascorbate transport (uniport)
   Dehydroascorbate [extracellular] ⇌ Dehydroascorbate [cytoplasm]
   Genes: Slc2a1.1-e

21. Dopamine uniport
   Dopamine [extracellular] ⇌ Dopamine [cytoplasm]
   Genes: Slc22a2.1 or Slc22a2.2 or Slc22a3.1

22. ethanolamine transport via diffusion (extracellular)
   Ethanolamine [extracellular] ⇌ Ethanolamine [cytoplasm]

23. iron (II) transport
   Fe2+ [extracellular] ⇌ Fe2+ [cytoplasm]

24. D-fructose transport in via uniport
   D-Fructose [extracellular] ⇌ D-Fructose [cytoplasm]
   Genes: Slc2a8.1-e or Slc2a7.1-e or Slc2a11.1-e or Slc2a2.1-e or Slc2a5.1-e

25. Fumarate transport via diffusion (reversible)
   Fumarate [extracellular] ⇌ Fumarate [cytoplasm]

26. galactose transport (uniport)
   D-Galactose [extracellular] ⇌ D-Galactose [cytoplasm]
   Genes: Slc2a1.1-e or Slc2a3.1-e

27. glucosamine transport (uniport)
   D-Glucosamine [extracellular] ⇌ D-Glucosamine [cytoplasm]
   Genes: Slc2a4.1-e or Slc2a1.1-e

28. glucose transport (uniport)
   D-Glucose [extracellular] ⇌ D-Glucose [cytoplasm]
   Genes: Slc2a3.1-e or Slc2a1.1-e or Slc2a4.1-e

29. L-glutamine reversible transport via sodium symport
   L-Glutamine [extracellular] + Sodium [extracellular] → L-Glutamine [cytoplasm] + Sodium [cytoplasm]
   Genes: Slc38a4.1 or Slc38a1.1 or Slc6a14.1 or Slc38a2.1

30. glycerol transport via channel
   Glycerol [cytoplasm] ⇌ Glycerol [extracellular]

31. oxidized glutathione irreversible active transport (rbc)
   ATP [cytoplasm] + Oxidized glutathione [cytoplasm] + H2O [cytoplasm] → ADP [cytoplasm] + H+ [cytoplasm] + Phosphate [cytoplasm] + Oxidized glutathione [extracellular]

32. hydrogen peroxide transport via diffusion
   Hydrogen peroxide [extracellular] ⇌ Hydrogen peroxide [cytoplasm]

33. H2O transport via diffusion
   H2O [extracellular] ⇌ H2O [cytoplasm]
   Genes: Slc5a1.1-e

34. Homocysteine transport (extracellular)
   L-Homocysteine [extracellular] ⇌ L-Homocysteine [cytoplasm]

35. fatty acid transport via diffusion
   Hexadecanoate (n-C16:0) [extracellular] ⇌ Hexadecanoate (n-C16:0) [cytoplasm]

36. Hypoxanthine transport
   Hypoxanthine [extracellular] ⇌ Hypoxanthine [cytoplasm]
   Genes: Slc29a2.1-e

37. proton diffusion
   H+ [cytoplasm] ⇌ H+ [extracellular]

38. Inosine transport (diffusion)
   Inosine [extracellular] ⇌ Inosine [cytoplasm]
   Genes: Slc29a1.1-e

39. L-lactate reversible transport via proton symport
   H+ [extracellular] + L-Lactate [extracellular] ⇌ H+ [cytoplasm] + L-Lactate [cytoplasm]
   Genes: Slc16a1.1

40. leukotriene A4 transmembrane (homo sapiens) transport
   Leukotriene A4 [extracellular] ⇌ Leukotriene A4 [cytoplasm]

41. leukotriene B4 transmembrane (homo sapiens) transport
   Leukotriene B4 [extracellular] ⇌ Leukotriene B4 [cytoplasm]

42. Linoleic acid (n-C18:2) transport in via diffusion
   linoleic acid (all cis C18:2) n-6 [extracellular] ⇌ linoleic acid (all cis C18:2) n-6 [cytoplasm]

43. Malate exchange, diffusion
   L-Malate [extracellular] ⇌ L-Malate [cytoplasm]

44. mannose transport (uniport)
   D-Mannose [extracellular] ⇌ D-Mannose [cytoplasm]
   Genes: Slc2a1.1-e or Slc2a3.1-e

45. metanephrine secretion via secretory vesicle (ATP driven)
   2 ATP [cytoplasm] + 2 H2O [cytoplasm] + 3 Metanephrine [cytoplasm] → 2 ADP [cytoplasm] + 2 H+ [cytoplasm] + 2 Phosphate [cytoplasm] + 3 Metanephrine [extracellular]

46. L-methionine transport via diffusion (extracellular to cytosol)
   L-Methionine [extracellular] ⇌ L-Methionine [cytoplasm]
   Genes: Slc43a1.1 or Slc43a2.1

47. Nicotinic acid uptake
   Nicotinate [extracellular] ⇌ Nicotinate [cytoplasm]

48. sodium transport (uniport)
   Sodium [extracellular] ⇌ Sodium [cytoplasm]
   Genes: Slc5a3.1-e or Slc5a1.1-e or Slc5a5.1-e

49. Nicotinamide acid uptake
   Nicotinamide [extracellular] ⇌ Nicotinamide [cytoplasm]

50. ammonia transport via proton antiport
   Ammonium [cytoplasm] + H+ [extracellular] ⇌ H+ [cytoplasm] + Ammonium [extracellular]
   Genes: Rhbg.1-e or Rhag.1-e

51. L-Normetanephrine seceretion via secretory vesicle (ATP driven)
   2 ATP [cytoplasm] + 2 H2O [cytoplasm] + 3 L-Normetanephrine [cytoplasm] → 2 ADP [cytoplasm] + 2 H+ [cytoplasm] + 2 Phosphate [cytoplasm] + 3 L-Normetanephrine [extracellular]

52. Norepinephrine uniport
   Norepinephrine [extracellular] ⇌ Norepinephrine [cytoplasm]
   Genes: Slc22a2.2 or Slc22a2.1 or Slc22a3.1

53. Na+/K+ exchanging ATPase, EC 3.6.3.9
   ATP [cytoplasm] + H2O [cytoplasm] + 3 Sodium [cytoplasm] + 2 potassium [extracellular] → ADP [cytoplasm] + H+ [cytoplasm] + 2 potassium [cytoplasm] + Phosphate [cytoplasm] + 3 Sodium [extracellular]
   Genes: Atp1a1b1 or Atp1a1b2 or Atp1a1b3 or Atp1a1b4

54. K+-Cl- cotransport
   Chloride [extracellular] + potassium [extracellular] ⇌ Chloride [cytoplasm] + potassium [cytoplasm]
   Genes: Slc12a7.1-e

55. glycine reversible transport via sodium and chloride symport (2:1:1)
   Chloride [extracellular] + Glycine [extracellular] + 2 Sodium [extracellular] ⇌ Chloride [cytoplasm] + Glycine [cytoplasm] + 2 Sodium [cytoplasm]
   Genes: Slc6a9.1 or Slc6a9.2

56. bicarbonate transport (Cl-/HCO3- exchange)
   Chloride [cytoplasm] + Bicarbonate [extracellular] ⇌ Bicarbonate [cytoplasm] + Chloride [extracellular]
   Genes: Slc4a1.1-e

57. bilirubin monoglucuronide transport via bicarbonate countertransport
   Bicarbonate [cytoplasm] + Bilirubin monoglucuronide [extracellular] ⇌ Bilirubin monoglucuronide [cytoplasm] + Bicarbonate [extracellular]
   Genes: Slco1b3.1 or Slco1b1.1

58. o2 transport (diffusion)
   O2 [extracellular] ⇌ O2 [cytoplasm]

59. fatty acid transport via diffusion
   octadecenoate (n-C18:1) [extracellular] ⇌ octadecenoate (n-C18:1) [cytoplasm]

60. oroatp
   H+ [extracellular] + Orotate [extracellular] → H+ [cytoplasm] + Orotate [cytoplasm]

61. L-phenylalanine transport via diffusion (extracellular to cytosol)
   L-Phenylalanine [extracellular] ⇌ L-Phenylalanine [cytoplasm]
   Genes: Slc43a2.1

62. Inorganic phosphate exchange, diffusion
   Phosphate [cytoplasm] ⇌ Phosphate [extracellular]

63. puterscine transport (faciliated)
   Putrescine [extracellular] ⇌ Putrescine [cytoplasm]

64. pyridoxamine transport via diffusion
   Pyridoxamine [extracellular] ⇌ Pyridoxamine [cytoplasm]

65. pyridoxine transport via diffusion
   Pyridoxine [extracellular] ⇌ Pyridoxine [cytoplasm]

66. pyridoxal transport via diffusion
   Pyridoxal [extracellular] ⇌ Pyridoxal [cytoplasm]

67. pyruvate reversible transport via proton symport
   H+ [extracellular] + Pyruvate [extracellular] ⇌ H+ [cytoplasm] + Pyruvate [cytoplasm]
   Genes: Slc16a1.1

68. spermidine transport (faciliated)
   Spermidine [extracellular] ⇌ Spermidine [cytoplasm]

69. spermine transport via proton antiport
   H+ [cytoplasm] + Spermine [extracellular] ⇌ Spermine [cytoplasm] + H+ [extracellular]

70. Thiamine monophosphate transport (passive - red blood cell)
   Thiamin monophosphate [extracellular] ⇌ Thiamin monophosphate [cytoplasm]

71. Thiamine transprot (passive - red blood cell)
   Thiamin [extracellular] ⇌ Thiamin [cytoplasm]

72. Urea transport via facilitate diffusion
   Urea [extracellular] ⇌ Urea [cytoplasm]
   Genes: Slc14a1.1-e

73. uridine facilated transport in cytosol
   Uridine [extracellular] ⇌ Uridine [cytoplasm]
   Genes: Slc29a1.1-e

74. calcium (Ca+2) transport via diffusion (extracellular to periplasm), EC 3.6.3.8
   Calcium [extracellular] ⇌ Calcium [cytoplasm]

75. Ca ATPase
   ATP [cytoplasm] + 2 Calcium [cytoplasm] + H2O [cytoplasm] → ADP [cytoplasm] + Phosphate [cytoplasm] + 2 Calcium [extracellular] + H+ [extracellular]
   Genes: Atp2b1.1 or Atp2b4.1

76. riboflavin transport (ATP dependent)
   ATP [cytoplasm] + H2O [cytoplasm] + Riboflavin [extracellular] → ADP [cytoplasm] + H+ [cytoplasm] + Phosphate [cytoplasm] + Riboflavin [cytoplasm]

77. riboflavin transport out (ATP dependent)
   ATP [cytoplasm] + H2O [cytoplasm] + Riboflavin [cytoplasm] → ADP [cytoplasm] + H+ [cytoplasm] + Phosphate [cytoplasm] + Riboflavin [extracellular]
   Genes: ABCG2 [Abcg2]

Genes: Slc29a2.1-e, Slc29a1.1-e, Slc7a3.1, Slc38a4.1, Slc38a1.1, Slc7a1.1, Slc6a14.1, Slc38a2.1, Slc7a2.1, Slco1b3.1, Slco1b1.1, Atp2b1.1, Atp2b4.1, Abcc4.1-e, Slc5a7.1, Slc43a2.1, Slc16a1.1, Slc2a1.1-e, Slc22a2.1, Slc22a2.2, Slc22a3.1, Slc2a8.1-e, Slc2a7.1-e, Slc2a11.1-e, Slc2a2.1-e, Slc2a5.1-e, Slc2a3.1-e, Slc2a4.1-e, Slc6a9.1, Slc6a9.2, Slc5a1.1-e, Slc4a1.1-e, Slc12a7.1-e, Slc43a1.1, Slc5a3.1-e, Slc5a5.1-e, Rhbg.1-e, Rhag.1-e, Atp1a1b1, Atp1a1b2, Atp1a1b3, Atp1a1b4, ABCG2, Slc14a1.1-e